Scd2 (MGI:MGI:98240)
GO-CAM causal activity model. Organism: Mus musculus.

Annotated activities:
- Scd2 acts causally upstream of or within monounsaturated fatty acid biosynthetic process [direct assay: PMID 16443825]
- Scd2 has palmitoyl-CoA 9-desaturase activity [direct assay: PMID 16443825]
- Scd2 has stearoyl-CoA 9-desaturase activity [genetic interaction: PMID 16443825]
Other statements:
- Scd2 (located in endoplasmic reticulum) [direct assay: PMID 10716735]